dTDP-3-oxo-4,6-dideoxy-D-glucose (cpd08707) in ModelSEED biochemistry

formula C16H22N2O14P2, charge -2, mass 528.0

Formed in:
- dTDP-3-oxo-6-deoxy-D-glucose <=> dTDP-3-oxo-4,6-dideoxy-D-glucose (rxn04287)
- dTDP-4-amino-4,6-dideoxy-D-glucose <=> NH3 + dTDP-3-oxo-4,6-dideoxy-D-glucose (rxn14293, EC 4.3.1.-)
Consumed in:
- L-Glutamate + dTDP-3-oxo-4,6-dideoxy-D-glucose <=> 2-Oxoglutarate + dTDP-3-amino-3,4,6-trideoxy-D-glucose (rxn04288, EC 2.6.1.-)